EC 2.7.1.230: amicoumacin kinase

Class: Transferases (EC 2.-.-.-) > Transferring phosphorus-containing groups (EC 2.7.-.-) > Phosphotransferases with an alcohol group as acceptor (EC 2.7.1.-)
Reaction catalysed:
- amicoumacin A + ATP = amicoumacin A 2-phosphate + ADP + H(+)
Rhea reactions: amicoumacin A + ATP = amicoumacin A 2-phosphate + ADP + H(+) (RHEA:61588)
Comments:
- The enzyme, found in some bacterial species, inactivates the antibiotic amicoumacin A by phosphorylating it, conferring resistance on the bacteria.

Swiss-Prot proteins (1 in 1 organisms):
- Bacillus subtilis (strain 168): amiN (O34640)
